Curated chemical-gene interactions, Comparative Toxicogenomics Database (part 4 of 4)
Organism: Homo sapiens

- [the compound co-treated with Glucose deficiency] results in increased negative regulation of cell population proliferation, in Hep G2 Cells (PMID 33838154)
- the compound inhibits the reaction [Galactose results in increased negative regulation of cell population proliferation], in Lens, Crystalline, Epithelium, Cell Line (PMID 29426000)
- the compound results in increased negative regulation of cell population proliferation, in HeLa Cells (PMID 35568294)
- the compound results in increased negative regulation of cell population proliferation, in A549 Cells (PMID 35568294)
- the compound results in increased negative regulation of cell population proliferation, in Skin, Melanocytes, Cell Line, Tumor (PMID 35568294)
- the compound results in increased negative regulation of cell population proliferation, in Hepatocytes, Cell Line, Tumor (PMID 35568294)
- the compound results in increased negative regulation of cell population proliferation, in Colon, Epithelial Cells, Cell Line (PMID 35568294)
- the compound inhibits the reaction [Glucose results in increased negative regulation of chromosome organization], in Human Umbilical Vein Endothelial Cells (PMID 35568294)
- the compound results in increased negative regulation of chromosome organization, in HeLa Cells (PMID 35568294)
- the compound results in increased negative regulation of chromosome organization, in A549 Cells (PMID 35568294)
- the compound results in increased negative regulation of chromosome organization, in Skin, Melanocytes, Cell Line, Tumor (PMID 35568294)
- the compound results in increased negative regulation of chromosome organization, in Hepatocytes, Cell Line, Tumor (PMID 35568294)
- the compound results in increased negative regulation of chromosome organization, in Colon, Epithelial Cells, Cell Line (PMID 35568294)
- the compound results in increased negative regulation of chromosome organization, in Human Umbilical Vein Endothelial Cells (PMID 35568294)
- the compound affects negative regulation of endothelial cell migration, in Human Umbilical Vein Endothelial Cells, Cells, Cultured (PMID 22246099)
- the compound affects negative regulation of endothelial cell proliferation, in Human Umbilical Vein Endothelial Cells, Cells, Cultured (PMID 22246099)
- [epothilone A co-treated with the compound] results in increased negative regulation of mitotic cell cycle, in Hep G2 Cells (PMID 29117515)
- [epothilone A co-treated with the compound] results in increased negative regulation of mitotic cell cycle, in Ovary, Cell Line, Tumor (PMID 29117515)
- the compound inhibits the reaction [Galactose results in increased negative regulation of mitotic cell cycle], in Lens, Crystalline, Epithelium, Cell Line (PMID 29426000)
- the compound results in increased negative regulation of mitotic cell cycle, in Esophagus, Cell Line, Tumor (PMID 24886082)
- the compound results in increased negative regulation of mitotic cell cycle, in HL-60 Cells (PMID 26036281)
- [Simvastatin co-treated with the compound] results in increased negative regulation of mitotic cell cycle, in Prostate, Cell Line, Tumor (PMID 25412314)
- the compound inhibits the reaction [cyanoginosin LR results in increased negative regulation of peptidyl-serine dephosphorylation], in Neural Stem Cells, Cell Line, Tumor (PMID 34432352)
- the compound inhibits the reaction [[cyanoginosin LR results in increased negative regulation of peptidyl-serine dephosphorylation] which results in increased phosphorylation of MAPT protein], in Neural Stem Cells, Cell Line, Tumor (PMID 34432352)
- the compound promotes the reaction [NVP-BKM120 results in increased negative regulation of phosphatidylinositol 3-kinase signaling], in A549 Cells, Lung, Cell Line, Tumor (PMID 38479708)
- the compound inhibits the reaction [cyanoginosin LR results in increased negative regulation of phosphoprotein phosphatase activity], in Neural Stem Cells, Cell Line, Tumor (PMID 34432352)
- the compound promotes the reaction [NVP-BKM120 results in increased negative regulation of protein kinase B signaling], in A549 Cells, Lung, Cell Line, Tumor (PMID 38479708)
- the compound inhibits the reaction [Glucose results in increased negative regulation of reactive oxygen species biosynthetic process], in Hep G2 Cells (PMID 33838154)
- the compound results in increased negative regulation of transcription from RNA polymerase II promoter in response to oxidative stress, in Hep G2 Cells (PMID 33838154)
- Acetylcysteine inhibits the reaction [the compound results in increased positive regulation of apoptotic process], in Hep G2 Cells (PMID 33838154)
- BBC3 protein inhibits the reaction [[the compound co-treated with NVP-BKM120] results in increased positive regulation of apoptotic process], in A549 Cells, Lung, Cell Line, Tumor (PMID 38479708)
- [epothilone A co-treated with the compound] results in increased positive regulation of apoptotic process, in Hep G2 Cells (PMID 29117515)
- [epothilone A co-treated with the compound] results in increased positive regulation of apoptotic process, in Ovary, Cell Line, Tumor (PMID 29117515)
- Glucose inhibits the reaction [the compound results in increased positive regulation of apoptotic process], in Hep G2 Cells (PMID 33838154)
- MCL1 protein inhibits the reaction [[the compound co-treated with NVP-BKM120] results in increased positive regulation of apoptotic process], in A549 Cells, Lung, Cell Line, Tumor (PMID 38479708)
- MCL1 protein inhibits the reaction [the compound results in increased positive regulation of apoptotic process], in A549 Cells, Lung, Cell Line, Tumor (PMID 38479708)
- [the compound co-treated with NVP-BKM120] results in increased positive regulation of apoptotic process, in A549 Cells, Lung, Cell Line, Tumor (PMID 38479708)
- the compound results in increased positive regulation of apoptotic process, in Cervix Uteri, Epithelial Cells, Cell Line, Tumor (PMID 28576465)
- the compound results in increased positive regulation of apoptotic process, in Hep G2 Cells (PMID 33838154)
- the compound results in increased positive regulation of apoptotic process, in A549 Cells, Lung, Cell Line, Tumor (PMID 38479708)
- the compound inhibits the reaction [Acetaminophen results in decreased positive regulation of ATP biosynthetic process], in Hepatocytes, Cell Line, Tumor (PMID 26739624)
- the compound inhibits the reaction [[Acetaminophen results in decreased positive regulation of ATP biosynthetic process] which results in decreased abundance of Adenosine Triphosphate], in Hepatocytes, Cell Line, Tumor (PMID 26739624)
- the compound results in increased positive regulation of cAMP-dependent protein kinase activity, in Cell Line, Tumor (PMID 23041229)
- caffeic acid promotes the reaction [[the compound co-treated with Cisplatin] results in decreased positive regulation of cell population proliferation], in Cervix Uteri, Epithelial Cells, Cell Line, Tumor (PMID 28576465)
- caffeic acid promotes the reaction [the compound results in decreased positive regulation of cell population proliferation], in Cervix Uteri, Epithelial Cells, Cell Line, Tumor (PMID 28576465)
- Cisplatin promotes the reaction [the compound results in decreased positive regulation of cell population proliferation], in Cervix Uteri, Epithelial Cells, Cell Line, Tumor (PMID 28576465)
- [the compound co-treated with Cisplatin] results in decreased positive regulation of cell population proliferation, in Cervix Uteri, Epithelial Cells, Cell Line, Tumor (PMID 28576465)
- the compound results in decreased positive regulation of cell population proliferation, in Cervix Uteri, Epithelial Cells, Cell Line, Tumor (PMID 28576465)
- the compound inhibits the reaction [Galactose results in increased positive regulation of cytosolic calcium ion concentration], in Lens, Crystalline, Epithelium, Cell Line (PMID 29426000)
- the compound results in increased positive regulation of glucose catabolic process to lactate via pyruvate, in Cervix Uteri, Epithelial Cells, Cell Line, Tumor (PMID 28576465)
- the compound inhibits the reaction [Galactose results in increased positive regulation of mitochondrial membrane permeability], in Lens, Crystalline, Epithelium, Cell Line (PMID 29426000)
- the compound inhibits the reaction [Galactose results in decreased positive regulation of mitochondrial membrane potential], in Lens, Crystalline, Epithelium, Cell Line (PMID 29426000)
- [caffeic acid co-treated with Cisplatin] promotes the reaction [the compound results in decreased positive regulation of mitotic cell cycle], in Cervix Uteri, Epithelial Cells, Cell Line, Tumor (PMID 28576465)
- Cisplatin promotes the reaction [[the compound co-treated with caffeic acid] results in decreased positive regulation of mitotic cell cycle], in Cervix Uteri, Epithelial Cells, Cell Line, Tumor (PMID 28576465)
- [the compound co-treated with caffeic acid co-treated with Cisplatin] results in decreased positive regulation of mitotic cell cycle, in Cervix Uteri, Epithelial Cells, Cell Line, Tumor (PMID 28576465)
- [the compound co-treated with caffeic acid] promotes the reaction [Cisplatin results in decreased positive regulation of mitotic cell cycle], in Cervix Uteri, Epithelial Cells, Cell Line, Tumor (PMID 28576465)
- [the compound co-treated with caffeic acid] results in decreased positive regulation of mitotic cell cycle, in Cervix Uteri, Epithelial Cells, Cell Line, Tumor (PMID 28576465)
- [[the compound co-treated with Cisplatin] results in increased susceptibility to caffeic acid] which results in decreased positive regulation of mitotic cell cycle, in Cervix Uteri, Epithelial Cells, Cell Line, Tumor (PMID 28576465)
- the compound promotes the reaction [[caffeic acid co-treated with Cisplatin] results in decreased positive regulation of mitotic cell cycle], in Cervix Uteri, Epithelial Cells, Cell Line, Tumor (PMID 28576465)
- the compound results in decreased positive regulation of mitotic cell cycle, in Cervix Uteri, Epithelial Cells, Cell Line, Tumor (PMID 28576465)
- the compound results in increased positive regulation of peptidyl-serine dephosphorylation, in Neural Stem Cells, Cell Line, Tumor (PMID 34432352)
- [the compound results in increased positive regulation of peptidyl-serine dephosphorylation] which results in decreased phosphorylation of MAPT protein, in Neural Stem Cells, Cell Line, Tumor (PMID 34432352)
- the compound results in increased positive regulation of phosphoprotein phosphatase activity, in Neural Stem Cells, Cell Line, Tumor (PMID 34432352)
- the compound results in increased positive regulation of protein serine/threonine kinase activity, in Hep G2 Cells (PMID 33838154)
- the compound results in increased positive regulation of pyruvate dehydrogenase activity, in Cervix Uteri, Epithelial Cells, Cell Line, Tumor (PMID 28576465)
- Acetylcysteine inhibits the reaction [the compound results in increased positive regulation of reactive oxygen species biosynthetic process], in Hep G2 Cells (PMID 33838154)
- [epothilone A co-treated with the compound] results in increased positive regulation of reactive oxygen species biosynthetic process, in Hep G2 Cells (PMID 29117515)
- [epothilone A co-treated with the compound] results in increased positive regulation of reactive oxygen species biosynthetic process, in Ovary, Cell Line, Tumor (PMID 29117515)
- Glucose inhibits the reaction [the compound results in increased positive regulation of reactive oxygen species biosynthetic process], in Hep G2 Cells (PMID 33838154)
- the compound inhibits the reaction [Galactose results in increased positive regulation of reactive oxygen species biosynthetic process], in Lens, Crystalline, Epithelium, Cell Line (PMID 29426000)
- the compound results in increased positive regulation of reactive oxygen species biosynthetic process, in Cervix Uteri, Epithelial Cells, Cell Line, Tumor (PMID 28576465)
- the compound results in increased positive regulation of reactive oxygen species biosynthetic process, in Hep G2 Cells (PMID 29117515, 33838154)
- the compound results in increased positive regulation of reactive oxygen species biosynthetic process, in Ovary, Cell Line, Tumor (PMID 29117515)
- Sodium Salicylate promotes the reaction [[epothilone A co-treated with the compound] results in increased positive regulation of reactive oxygen species biosynthetic process], in Hep G2 Cells (PMID 29117515)
- Sodium Salicylate promotes the reaction [[epothilone A co-treated with the compound] results in increased positive regulation of reactive oxygen species biosynthetic process], in Ovary, Cell Line, Tumor (PMID 29117515)
- triciribine promotes the reaction [[epothilone A co-treated with the compound] results in increased positive regulation of reactive oxygen species biosynthetic process], in Hep G2 Cells (PMID 29117515)
- triciribine promotes the reaction [[epothilone A co-treated with the compound] results in increased positive regulation of reactive oxygen species biosynthetic process], in Ovary (PMID 29117515)
- triciribine promotes the reaction [the compound results in increased positive regulation of reactive oxygen species biosynthetic process], in Hep G2 Cells (PMID 29117515)
- triciribine promotes the reaction [the compound results in increased positive regulation of reactive oxygen species biosynthetic process], in Ovary, Cell Line, Tumor (PMID 29117515)
- the compound inhibits the reaction [Glucose results in increased positive regulation of response to DNA damage stimulus], in Human Umbilical Vein Endothelial Cells (PMID 35568294)
- the compound results in increased positive regulation of response to DNA damage stimulus, in HeLa Cells (PMID 35568294)
- the compound results in increased positive regulation of response to DNA damage stimulus, in A549 Cells (PMID 35568294)
- the compound results in increased positive regulation of response to DNA damage stimulus, in Skin, Melanocytes, Cell Line, Tumor (PMID 35568294)
- the compound results in increased positive regulation of response to DNA damage stimulus, in Hepatocytes, Cell Line, Tumor (PMID 35568294)
- the compound results in increased positive regulation of response to DNA damage stimulus, in Colon, Epithelial Cells, Cell Line (PMID 35568294)
- the compound results in increased positive regulation of response to DNA damage stimulus, in Human Umbilical Vein Endothelial Cells (PMID 35568294)
- the compound results in decreased positive regulation of unsaturated fatty acid biosynthetic process, in Cervix Uteri, Epithelial Cells, Cell Line, Tumor (PMID 28576465)
- Hydroxychloroquine inhibits the reaction [the compound inhibits the reaction [Galactose results in increased protein lipidation involved in autophagosome assembly]], in Lens, Crystalline, Epithelium, Cell Line (PMID 29426000)
- the compound inhibits the reaction [Galactose results in increased protein lipidation involved in autophagosome assembly], in Lens, Crystalline, Epithelium, Cell Line (PMID 29426000)
- the compound inhibits the reaction [Aluminum Hydroxide results in increased protein oxidation], in Cell Line, Tumor (PMID 39275926)
- the compound inhibits the reaction [Aluminum Hydroxide results in increased protein oxidation], in Cell Line, Tumor, Neurons (PMID 39275926)
- the compound inhibits the reaction [INS protein results in increased protein oxidation], in Hep G2 Cells (PMID 36764371)
- the compound results in decreased protein oxidation, in Cell Line, Tumor (PMID 39275926)
- the compound results in decreased protein oxidation, in Cell Line, Tumor, Neurons (PMID 39275926)
- the compound affects reactive oxygen species metabolic process, in HT29 Cells (PMID 33147367)
- the compound affects reactive oxygen species metabolic process, in Breast, Cell Line, Tumor, Intracellular Space (PMID 34953865)
- the compound affects reactive oxygen species metabolic process, in Cell Line, Tumor (PMID 39275926)
- the compound affects reactive oxygen species metabolic process, in Cell Line, Tumor, Neurons (PMID 39275926)
- [the compound affects reactive oxygen species metabolic process] which results in decreased abundance of Reactive Oxygen Species, in Cell Line, Tumor (PMID 39275926)
- [the compound affects reactive oxygen species metabolic process] which results in decreased abundance of Reactive Oxygen Species, in Cell Line, Tumor, Neurons (PMID 39275926)
- [the compound affects reactive oxygen species metabolic process] which results in increased abundance of Reactive Oxygen Species, in HT29 Cells (PMID 33147367)
- [the compound affects reactive oxygen species metabolic process] which results in increased abundance of Reactive Oxygen Species, in Breast, Cell Line, Tumor, Intracellular Space (PMID 34953865)
- the compound inhibits the reaction [9,10-Dimethyl-1,2-benzanthracene results in increased reactive oxygen species metabolic process], in Breast, Cell Line (PMID 25697376)
- the compound inhibits the reaction [[Aluminum Hydroxide affects reactive oxygen species metabolic process] which results in increased abundance of Reactive Oxygen Species], in Cell Line, Tumor (PMID 39275926)
- the compound inhibits the reaction [[Aluminum Hydroxide affects reactive oxygen species metabolic process] which results in increased abundance of Reactive Oxygen Species], in Cell Line, Tumor, Neurons (PMID 39275926)
- the compound inhibits the reaction [[Oleic Acid affects reactive oxygen species metabolic process] which results in increased abundance of Reactive Oxygen Species], in Hep G2 Cells (PMID 36592823)
- the compound inhibits the reaction [Palmitic Acid results in increased reactive oxygen species metabolic process], in Aorta, Endothelial Cells (PMID 24717679)
- the compound affects regulation of ATP metabolic process, in Hep G2 Cells (PMID 25746382)
- [the compound affects regulation of ATP metabolic process] which results in increased abundance of Adenosine Triphosphate, in Hep G2 Cells (PMID 25746382)
- the compound inhibits the reaction [Galactose affects regulation of autophagy], in Lens, Crystalline, Epithelium, Cell Line (PMID 29426000)
- the compound results in decreased regulation of blood pressure, in Cardiovascular System (PMID 1900072)
- [nickel chloride co-treated with the compound] affects regulation of histone acetylation, in Lung, Bronchi, Epithelial Cells, Cell Line (PMID 38050843)
- the compound affects regulation of mitochondrial membrane potential, in HT29 Cells, Mitochondrial Membranes (PMID 33147367)
- the compound affects regulation of mitochondrial membrane potential, in MCF-7 Cells (PMID 34953865)
- the compound affects regulation of mitochondrial membrane potential, in Breast, Cell Line, Tumor (PMID 34953865)
- the compound affects regulation of mitochondrial membrane potential, in Liver, Cell Line, Mitochondria (PMID 37046073)
- [Sodium Salicylate affects the susceptibility to [epothilone A co-treated with the compound]] which affects regulation of mitotic cell cycle, in Ovary, Cell Line, Tumor (PMID 29117515)
- [Sodium Salicylate affects the susceptibility to [epothilone A co-treated with the compound]] which affects regulation of mitotic cell cycle, in Hep G2 Cells (PMID 29117515)
- [Sodium Salicylate affects the susceptibility to the compound] which affects regulation of mitotic cell cycle, in Hep G2 Cells (PMID 29117515)
- [Sodium Salicylate affects the susceptibility to the compound] which affects regulation of mitotic cell cycle, in Ovary, Cell Line, Tumor (PMID 29117515)
- [triciribine affects the susceptibility to [epothilone A co-treated with the compound]] which affects regulation of mitotic cell cycle, in Ovary, Cell Line, Tumor (PMID 29117515)
- [triciribine affects the susceptibility to [epothilone A co-treated with the compound]] which affects regulation of mitotic cell cycle, in Hep G2 Cells (PMID 29117515)
- [triciribine affects the susceptibility to the compound] which affects regulation of mitotic cell cycle, in Hep G2 Cells (PMID 29117515)
- [triciribine affects the susceptibility to the compound] which affects regulation of mitotic cell cycle, in Ovary, Cell Line, Tumor (PMID 29117515)
- the compound results in increased response to antineoplastic agent, in Cervix Uteri, Epithelial Cells, Cell Line, Tumor (PMID 28576465)
- [the compound results in increased response to antineoplastic agent] which results in increased susceptibility to Cisplatin, in Cervix Uteri, Epithelial Cells, Cell Line, Tumor (PMID 28576465)
- [Simvastatin co-treated with the compound] results in increased ripoptosome, in Prostate, Cell Line, Tumor (PMID 25412314)
- Hydroxychloroquine inhibits the reaction [the compound inhibits the reaction [Galactose results in increased stress-induced premature senescence]], in Lens, Crystalline, Epithelium, Cell Line (PMID 29426000)
- the compound inhibits the reaction [Galactose results in increased stress-induced premature senescence], in Lens, Crystalline, Epithelium, Cell Line (PMID 29426000)
- [Hydrogen Peroxide co-treated with the compound] results in decreased superoxide dismutase activity, in Lung, Cell Line, Tumor (PMID 29185360)
- [Hydrogen Peroxide co-treated with the compound] results in increased superoxide dismutase activity, in Hep G2 Cells (PMID 29185360)
- the compound results in decreased superoxide dismutase activity, in Lung, Cell Line, Tumor (PMID 29185360)
- the compound results in increased superoxide dismutase activity, in Hep G2 Cells (PMID 29185360)
- the compound inhibits the reaction [cyhalothrin promotes the reaction [[Oleic Acid affects triglyceride metabolic process] which results in increased abundance of Triglycerides]], in Hepatocytes, Cell Line (PMID 36529352)
- the compound inhibits the reaction [[INS protein results in increased triglyceride metabolic process] which results in increased abundance of Triglycerides], in Hep G2 Cells (PMID 36764371)
- the compound inhibits the reaction [[Oleic Acid affects triglyceride metabolic process] which results in increased abundance of Triglycerides], in Hep G2 Cells (PMID 36592823)
- the compound inhibits the reaction [BMP2 protein results in increased wound healing, spreading of cells], in A549 Cells (PMID 37409753)
- the compound results in decreased wound healing, spreading of cells, in Hep G2 Cells (PMID 35350904)
- the compound results in decreased wound healing, spreading of cells, in Liver, Cell Line, Tumor (PMID 35350904)
- plantamajoside promotes the reaction [the compound results in decreased wound healing, spreading of cells], in Hep G2 Cells (PMID 35350904)
- plantamajoside promotes the reaction [the compound results in decreased wound healing, spreading of cells], in Liver, Cell Line, Tumor (PMID 35350904)

Compound: Metformin (MeSH D008687)
